# ZNF419
Organism: Homo sapiens
Identifier: Q96HQ0
Protein name: Zinc finger protein 419

Regulation collected from pathway and interaction resources:
1. Transcription factors without a cited paper, each regulates transcription of ZNF419: STAT1 [HOCOMOCO, KEGG, PAZAR, DoRothEA confidence A]

Intercellular roles and location: intracellular